Caption: Trophic signaling attributable to depolarization: summary diagram. Depolarization causes Ca2+ entry via L-type Ca2+ channels. Although the increase in [Ca2+]i is necessary for SGN survival in depolarizing conditions, inhibitors of neurotrophin or of cAMP signaling reduce survival. These inhibitors, even in combination, do not completely prevent survival. Therefore, there must be at least one additional trophic signaling pathway, activated by Ca2+, to fully account for the survival-promoting effect of depolarization. See Discussion for details.
Paper: Multiple Distinct Signal Pathways, Including an Autocrine Neurotrophic Mechanism, Contribute to the Survival-Promoting Effect of Depolarization on Spiral Ganglion Neurons In Vitro. Marlan R. Hansen, et al. J Neurosci. 2001 Apr 1;21(7):2256-2267. PMC6762385, Fig. 10
Pathway figure: Trophic signaling attributable to depolarization: summary diagram
